Pathway figure: Extracellular pathways of complement activation
Paper: The role of complement in normal pregnancy and preeclampsia. Richard M. Burwick, et al. Front Immunol. 2025;16(NA). PMC12328418, F1
Text mining of the figure suggests these Homo sapiens genes: C2, C3, BBC3, C4B, CD55, CR1, CD46, C5AR2, C5AR1, C6, C9, C7, CD59

Caption: Extracellular pathways of complement activation. Complement activation via the canonical pathways (classical, lectin and alternative) are depicted with distinct initiation steps. The classical pathway is initiated by antigen interaction with specific antibody to activate the C1qr2s2 molecule (C1 esterase) cleaving C4 and C2 resulting in a bimolecular enzyme complex C4b2b, the classical pathway C3 convertase. The lectin pathway is initiated by carbohydrates on invader surfaces binding to MBL (Mannose binding lectin) and engaging of Mannose associated serine proteases (MASP 1 & 2) to generate the identical bimolecular enzyme complex C4b2b. The alternative pathway can be activated by foreign surfaces in conjunction with the constant low level C3 tickover [C3 to C3(H20)]. In addition, cleavage of C3, C5 and Factor B can occur in the extracellular environment by extrinsic proteases such as trypsin, thrombin, and kallikrein – non-canonical activation (dotted boxes). Fragments generated from the action of extrinsic proteases can result in effector functions or continued pathway activation from that point. Depicted in red are select regulators of the complement pathway; fluid phase (Factor H, C1 INH, and C4BP) or membrane bound (CR1, CD46, CD55, CSMD and CD59, rodent specific Crry) that limit complement activation at the crucial C3 or C5 convertases or other points in the pathway. Created in BioRender. (2025) https://BioRender.com/ad285s3
